Reaction: diphosphate + C17628 = Prenyl diphosphate + H2O
Not balanced or not checked.

The same reaction in each source database:
- ModelSEED: H2O + Prenol pyrophosphate = PPi + C17628

Names: prenyl-diphosphate diphosphohydrolase

Source identifiers: ModelSEED rxn39405
MetaNetX MNXR182940
